A drug

Properties:
* Formula: C12H13N3O4S
* Exact mass: 295.0627
* Mol weight: 295.32

Efficacy:
* Antibacterial, Folic acid biosynthesis inhibitor

Targets:
* dihydropteroate synthase

Pathways of the targets:
* Folate biosynthesis (ko00790)

Class:
* Antibacterial
* DG01787  Sulfonamide antibacterial
* DG01785  Intermediate-acting sulfonamide

Name of this drug: Acetylsulfamethoxazole (JAN)
KEGG drug D01601

Classification:
* Anatomical Therapeutic Chemical (ATC) classification > J ANTIINFECTIVES FOR SYSTEMIC USE > J01 ANTIBACTERIALS FOR SYSTEMIC USE > J01E SULFONAMIDES AND TRIMETHOPRIM > J01EC Intermediate-acting sulfonamides > J01EC01 Sulfamethoxazole
* Drug groups > Antibacterial > DG01787  Sulfonamide antibacterial > DG01785  Intermediate-acting sulfonamide > DG02848  Sulfamethoxazole
* Antimicrobials > Antibacterials > Folic acid biosynthesis inhibitor > Intermediate-acting sulfonamide

Comment:
* Sulfonamide
* Same as: C13061
* ATC code: J01EC01
* Chemical structure group: DG02848

Cross-references:
* CAS: 21312-10-7
* PubChem: 7848664
* ChEBI: 31169
* LigandBox: D01601
* NIKKAJI: J226.185E
